Mechanistic diagram of apatinib in NSCLC cells
Activated amino acid response pathway generates apatinib resistance by reprograming glutamine metabolism in non-small-cell lung cancer. Xiaoshu Zhou, et al. Cell Death Dis. 2022 Jul;13(7):636. PMC9304404, F7

Apatinib inhibits GLS1, which leads to the activation of ATF4. ATF4 upregulates SLC1A5 and ASNS by binding to their promoters. The increase in SLC1A5 contributes to the overabsorption of glutamine. The upregulation of ASNS promotes the reaction of glutamine and aspartate to generate glutamate and asparagine. Thus, apatinib enhances the uptake and catabolism of glutamine in NSCLC cells.

Automatic matches of the figure's words to Homo sapiens gene names (unchecked): SLC1A5, ASNS, ATF4
Automatic matches of the figure's words to Mus musculus gene names (unchecked): Slc1a5, Asns, ap, Atf4
